One subsystem of iUTI89_1310, a genome-scale metabolic model of Escherichia coli UTI89: 4 reactions and 1 gene.

1. E. coli biomass objective function (iJO1366) - WT - with 53.95 GAM estimate
   0.000223 10-Formyltetrahydrofolate [cytosol] + 0.000223 2-Demethylmenaquinol 8 [cytosol] + 2.5e-05 [2Fe-2S] iron-sulfur cluster [cytosol] + 0.000248 [4Fe-4S] iron-sulfur cluster [cytosol] + 0.000223 5-Methyltetrahydrofolate [cytosol] + 0.000279 Acetyl-CoA [cytosol] + 0.000223 Adenosylcobalamin [cytosol] + 0.499149 L-Alanine [cytosol] + 0.000223 S-Adenosyl-L-methionine [cytosol] + 0.28742 L-Arginine [cytosol] + 0.234232 L-Asparagine [cytosol] + 0.234232 L-Aspartate [cytosol] + 54.12 ATP [cytosol] + 0.000116 Bis-molybdopterin guanine dinucleotide [cytosol] + 2e-06 Biotin [cytosol] + 0.004952 Calcium [cytosol] + 0.000223 Chorismate [cytosol] + 0.004952 Chloride [cytosol] + 0.002944 Cardiolipin (tetrahexadecanoyl, n-C16:0) [periplasm] + 0.00229 Cardiolipin (tetrahexadec-9-enoyl, n-C16:1) [periplasm] + 0.00118 Cardiolipin (tetraoctadec-11-enoyl, n-C18:1) [periplasm] + 0.000168 CoA [cytosol] + 2.4e-05 Co2+ [cytosol] + 0.008151 Core oligosaccharide lipid A [extracellular space] + 0.129799 CTP [cytosol] + 0.000674 Copper [cytosol] + 0.088988 L-Cysteine [cytosol] + 0.024805 DATP [cytosol] + 0.025612 DCTP [cytosol] + 0.025612 DGTP [cytosol] + 0.024805 DTTP [cytosol] + 0.000223 Enterochelin [cytosol] + 0.000223 FAD [cytosol] + 0.006388 Fe2+ [cytosol] + 0.007428 Iron (Fe3+) [cytosol] + 0.255712 L-Glutamine [cytosol] + 0.255712 L-Glutamate [cytosol] + 0.595297 Glycine [cytosol] + 0.154187 Glycogen [cytosol] + 0.000223 Reduced glutathione [cytosol] + 0.209121 GTP [cytosol] + 48.7529 H2O [cytosol] + 0.000223 Heme O [cytosol] + 0.092056 L-Histidine [cytosol] + 0.282306 L-Isoleucine [cytosol] + 0.18569 Potassium [cytosol] + 0.437778 L-Leucine [cytosol] + 3e-06 Lipoate (protein bound) [cytosol] + 0.333448 L-Lysine [cytosol] + 3.1e-05 Malonyl CoA [cytosol] + 0.149336 L-Methionine [cytosol] + 0.008253 Magnesium [cytosol] + 0.000223 5,10-Methylenetetrahydrofolate [cytosol] + 0.000658 Manganese [cytosol] + 7e-06 Molybdate [cytosol] + 7e-06 Molybdopterin cytosine dinucleotide [cytosol] + 7e-06 Molybdopterin guanine dinucleotide [cytosol] + 0.000223 Menaquinol 8 [cytosol] + 0.001345 Two linked disacharide tripeptide murein units (uncrosslinked, middle of chain) [periplasm] + 0.000605 Two disacharide linked murein units, tripeptide crosslinked tetrapeptide (A2pm->D-ala) (middle of chain) [periplasm] + 0.005381 Two linked disacharide tetrapeptide murein units (uncrosslinked, middle of chain) [periplasm] + 0.005448 Two disacharide linked murein units, tetrapeptide corsslinked tetrapeptide (A2pm->D-ala) (middle of chain) [periplasm] + 0.000673 Three disacharide linked murein units (tetrapeptide crosslinked tetrapeptide (A2pm->D-ala) & tetrapeptide corsslinked tetrapeptide (A2pm->D-ala)) (middle of chain) [periplasm] + 0.001787 NAD+ [cytosol] + 4.5e-05 NADH [cytosol] + 0.000112 NADP+ [cytosol] + 0.000335 NADPH [cytosol] + 0.012379 Ammonium [cytosol] + 0.000307 Nickel [cytosol] + 0.012366 Phosphatidylethanolamine (dihexadecanoyl, n-C16:0) [cytosol] + 0.031798 Phosphatidylethanolamine (dihexadecanoyl, n-C16:0) [periplasm] + 0.009618 Phosphatidylethanolamine (dihexadec-9enoyl, n-C16:1) [cytosol] + 0.024732 Phosphatidylethanolamine (dihexadec-9enoyl, n-C16:1) [periplasm] + 0.004957 Phosphatidylethanolamine (dioctadec-11-enoyl, n-C18:1) [cytosol] + 0.012747 Phosphatidylethanolamine (dioctadec-11-enoyl, n-C18:1) [periplasm] + 0.005707 Phosphatidylglycerol (dihexadecanoyl, n-C16:0) [cytosol] + 0.004892 Phosphatidylglycerol (dihexadecanoyl, n-C16:0) [periplasm] + 0.004439 Phosphatidylglycerol (dihexadec-9-enoyl, n-C16:1) [cytosol] + 0.003805 Phosphatidylglycerol (dihexadec-9-enoyl, n-C16:1) [periplasm] + 0.002288 Phosphatidylglycerol (dioctadec-11-enoyl, n-C18:1) [cytosol] + 0.001961 Phosphatidylglycerol (dioctadec-11-enoyl, n-C18:1) [periplasm] + 0.180021 L-Phenylalanine [cytosol] + 0.000223 Protoheme [cytosol] + 0.214798 L-Proline [cytosol] + 0.03327 Putrescine [cytosol] + 0.000223 Pyridoxal 5'-phosphate [cytosol] + 0.000223 Ubiquinol-8 [cytosol] + 0.000223 Riboflavin [cytosol] + 0.209684 L-Serine [cytosol] + 0.000223 Siroheme [cytosol] + 0.004126 Sulfate [cytosol] + 0.006744 Spermidine [cytosol] + 9.8e-05 Succinyl-CoA [cytosol] + 0.000223 5,6,7,8-Tetrahydrofolate [cytosol] + 0.000223 Thiamine diphosphate [cytosol] + 0.246506 L-Threonine [cytosol] + 0.055234 L-Tryptophan [cytosol] + 0.133993 L-Tyrosine [cytosol] + 5.5e-05 Undecaprenyl diphosphate [cytosol] + 0.140101 UTP [cytosol] + 0.411184 L-Valine [cytosol] + 0.000324 Zinc [cytosol] → 53.95 ADP [cytosol] + 53.95 H+ [cytosol] + 53.9459 Phosphate [cytosol] + 0.749831 Diphosphate [cytosol]

2. E. coli biomass objective function (iJO1366) - core - with 53.95 GAM estimate
   0.000223 10-Formyltetrahydrofolate [cytosol] + 2.6e-05 [2Fe-2S] iron-sulfur cluster [cytosol] + 0.000223 2-Octaprenyl-6-hydroxyphenol [cytosol] + 0.00026 [4Fe-4S] iron-sulfur cluster [cytosol] + 0.513689 L-Alanine [cytosol] + 0.000223 S-Adenosyl-L-methionine [cytosol] + 0.295792 L-Arginine [cytosol] + 0.241055 L-Asparagine [cytosol] + 0.241055 L-Aspartate [cytosol] + 54.1248 ATP [cytosol] + 0.000122 Bis-molybdopterin guanine dinucleotide [cytosol] + 2e-06 Biotin [cytosol] + 0.005205 Calcium [cytosol] + 0.005205 Chloride [cytosol] + 0.000576 CoA [cytosol] + 2.5e-05 Co2+ [cytosol] + 0.133508 CTP [cytosol] + 0.000709 Copper [cytosol] + 0.09158 L-Cysteine [cytosol] + 0.026166 DATP [cytosol] + 0.027017 DCTP [cytosol] + 0.027017 DGTP [cytosol] + 0.026166 DTTP [cytosol] + 0.000223 FAD [cytosol] + 0.006715 Fe2+ [cytosol] + 0.007808 Iron (Fe3+) [cytosol] + 0.26316 L-Glutamine [cytosol] + 0.26316 L-Glutamate [cytosol] + 0.612638 Glycine [cytosol] + 0.215096 GTP [cytosol] + 48.6015 H2O [cytosol] + 0.094738 L-Histidine [cytosol] + 0.290529 L-Isoleucine [cytosol] + 0.195193 Potassium [cytosol] + 0.019456 KDO(2)-lipid IV(A) [extracellular space] + 0.450531 L-Leucine [cytosol] + 0.343161 L-Lysine [cytosol] + 0.153686 L-Methionine [cytosol] + 0.008675 Magnesium [cytosol] + 0.000223 5,10-Methylenetetrahydrofolate [cytosol] + 0.000691 Manganese [cytosol] + 7e-06 Molybdate [cytosol] + 0.013894 Two disacharide linked murein units, pentapeptide crosslinked tetrapeptide (A2pm->D-ala) (middle of chain) [periplasm] + 0.001831 NAD+ [cytosol] + 0.000447 NADP+ [cytosol] + 0.013013 Ammonium [cytosol] + 0.000323 Nickel [cytosol] + 0.017868 Phosphatidylethanolamine (dihexadecanoyl, n-C16:0) [cytosol] + 0.045946 Phosphatidylethanolamine (dihexadecanoyl, n-C16:0) [periplasm] + 0.054154 Phosphatidylethanolamine (dihexadec-9enoyl, n-C16:1) [cytosol] + 0.02106 Phosphatidylethanolamine (dihexadec-9enoyl, n-C16:1) [periplasm] + 0.185265 L-Phenylalanine [cytosol] + 0.000223 Protoheme [cytosol] + 0.221055 L-Proline [cytosol] + 0.000223 Pyridoxal 5'-phosphate [cytosol] + 0.000223 Riboflavin [cytosol] + 0.215792 L-Serine [cytosol] + 0.000223 Siroheme [cytosol] + 0.004338 Sulfate [cytosol] + 0.000223 5,6,7,8-Tetrahydrofolate [cytosol] + 0.000223 Thiamine diphosphate [cytosol] + 0.253687 L-Threonine [cytosol] + 0.056843 L-Tryptophan [cytosol] + 0.137896 L-Tyrosine [cytosol] + 5.5e-05 Undecaprenyl diphosphate [cytosol] + 0.144104 UTP [cytosol] + 0.423162 L-Valine [cytosol] + 0.000341 Zinc [cytosol] → 53.95 ADP [cytosol] + 53.95 H+ [cytosol] + 53.9457 Phosphate [cytosol] + 0.773903 Diphosphate [cytosol]

3. ATP maintenance requirement, EC 3.6.1.5, 3.6.3.34, 3.6.3.20, 3.6.3.53, 3.6.3.8, 3.6.3.32, 3.6.4.12, 3.6.3.48, 3.6.3.40, 3.6.3.9, 3.6.3.23, 3.6.3.22, 3.6.3.54, 3.6.3.1, 3.6.1.8, 3.6.3.29, 3.6.3.17, 3.6.3.50, 3.6.3.39, 3.6.3.19, 3.6.3.4, 3.6.3.35, 3.6.3.16, 3.6.4.4, 3.6.3.37, 3.6.4.8, 3.6.3.31, 3.6.3.6, 3.6.4.5, 3.6.3.52, 3.6.3.2, 3.6.3.14, 3.6.3.51, 3.6.3.25, 3.6.3.38, 3.6.3.33, 3.6.3.43, 3.6.4.10, 3.6.4.13, 3.6.3.3, 3.6.3.10, 3.6.3.24, 3.6.3.44, 3.6.3.15, 3.6.3.5, 3.6.1.3, 3.6.1.15, 3.6.4.2, 3.6.4.3, 3.6.3.42, 3.6.3.11, 3.6.3.28, 3.6.3.30, 3.6.4.1, 3.6.4.11, 3.6.3.47, 3.6.4.6, 3.6.3.36, 3.6.3.21, 3.6.3.12, 3.6.3.18, 3.6.3.26, 3.6.3.27, 3.6.3.7, 3.6.4.9, 3.6.4.7, 3.6.3.46, 3.6.3.41, 3.6.3.49
   ATP + H2O → ADP + H+ + Phosphate  (cytosol)

4. Nucleoside-triphosphatase (ATP), EC 3.6.1.5, 3.6.3.34, 3.6.3.20, 3.6.3.53, 3.6.3.8, 3.6.3.32, 3.6.4.12, 3.6.3.48, 3.6.3.40, 3.6.3.9, 3.6.3.23, 3.6.3.22, 3.6.3.54, 3.6.3.1, 3.6.1.8, 3.6.3.29, 3.6.3.17, 3.6.3.50, 3.6.3.39, 3.6.3.19, 3.6.3.4, 3.6.3.35, 3.6.3.16, 3.6.4.4, 3.6.3.37, 3.6.4.8, 3.6.3.31, 3.6.3.6, 3.6.4.5, 3.6.3.52, 3.6.3.2, 3.6.3.14, 3.6.3.51, 3.6.3.25, 3.6.3.38, 3.6.3.33, 3.6.3.43, 3.6.4.10, 3.6.4.13, 3.6.3.3, 3.6.3.10, 3.6.3.24, 3.6.3.44, 3.6.3.15, 3.6.3.5, 3.6.1.3, 3.6.1.15, 3.6.4.2, 3.6.4.3, 3.6.3.42, 3.6.3.11, 3.6.3.28, 3.6.3.30, 3.6.4.1, 3.6.4.11, 3.6.3.47, 3.6.4.6, 3.6.3.36, 3.6.3.21, 3.6.3.12, 3.6.3.18, 3.6.3.26, 3.6.3.27, 3.6.3.7, 3.6.4.9, 3.6.4.7, 3.6.3.46, 3.6.3.41, 3.6.3.49
   ATP + H2O → ADP + H+ + Phosphate  (cytosol)
   Genes: yjeQ [UTI89_C4761]

Subsystem: Biomass and maintenance functions